RHOT1: innate immunity interactions
Curated in InnateDB. Organism: Homo sapiens.

- Complex of 15 interactors (physical association). anti tag coimmunoprecipitation, epithelial cell, embryonic kidney cell line, PMID 21903422